Reed2008_Glutathione_Metabolism (BioModels BIOMD0000000268)

Organism: Homo sapiens
Publication: PMID 18442411
Annotated as: GO:0006749, DOID:10652, DOID:14330, DOID:162, DOID:1287, DOID:14250, DOID:12849

This is the model described in the article:
A mathematical model of glutathione metabolism.
Michael C Reed, Rachel L Thomas, Jovana Pavisic, S. Jill James, Cornelia M Ulrich and H. Frederik Nijhout, Theor Biol Med Model 2008,5:8; PubmedID:18442411 ; DOI:10.1186/1742-4682-5-8;
Abstract:
BACKGROUND: Glutathione (GSH) plays an important role in anti-oxidant defense and detoxification reactions. It is primarily synthesized in the liver by the transsulfuration pathway and exported to provide precursors for in situ GSH synthesis by other tissues. Deficits in glutathione have been implicated in aging and a host of diseases including Alzheimer's disease, Parkinson's disease, cardiovascular disease, cancer, Down syndrome and autism.
APPROACH: We explore the properties of glutathione metabolism in the liver by experimenting with a mathematical model of one-carbon metabolism, the transsulfuration pathway, and glutathione synthesis, transport, and breakdown. The model is based on known properties of the enzymes and the regulation of those enzymes by oxidative stress. We explore the half-life of glutathione, the regulation of glutathione synthesis, and its sensitivity to fluctuations in amino acid input. We use the model to simulate the metabolic profiles previously observed in Down syndrome and autism and compare the model results to clinical data.
CONCLUSION: We show that the glutathione pools in hepatic cells and in the blood are quite insensitive to fluctuations in amino acid input and offer an explanation based on model predictions. In contrast, we show that hepatic glutathione pools are highly sensitive to the level of oxidative stress. The model shows that overexpression of genes on chromosome 21 and an increase in oxidative stress can explain the metabolic profile of Down syndrome. The model also correctly simulates the metabolic profile of autism when oxidative stress is substantially increased and the adenosine concentration is raised. Finally, we discuss how individual variation arises and its consequences for one-carbon and glutathione metabolism.
parameter orig. article this model
Vm_CBS 700000 420000
Vm_GNMT 245 260
K_sam_GNMT 32 63
Vr_MTD(mito) 600000 595000
V_CBS kinetic law rearranged
V_bmetc 913 913.4
Vm_GR 8925 892.5
This version of the model contains a feeding rhythm as used in figure 5 of the original article. Four parameters, breakfast, lunch dinner and fasting, describe the relative level of amino acids, described by the parameter aa_input or Aminoacid_input, in the blood. To remove the daily feeding rhythm, either set the parameters for meals and fasting to 1 (or for figure 3 to 0.333), or remove the assignment rule for the Aminoacid_input. For the steady state evaluations for figure 6, the mealtime parameters were set to one, which, while making Copasi complain about explicit time dependency, still gives valid results.
This version of the model differs slightly from the version described in the supplement, in which contains some typos. It was corrected using the version of JWS-online, created using the original matlab files, thankfully provided by the articles authors. Many thanks to Jacky Snoep for his help and support.
In the SBML version of the model the volumes of the mitochondrion, the cytoplasm and the cell were all set to one to obtain the same equations as described in the supplemental materials of the article. The total folate is equally split between the cytosol and the mitochondrion and divided by 3/4 for the cytosol and 1/4 for the mitochondrion, respectively. To obtain an SBML model in which the volumes of the compartments, cytosol and mito, are used, the model needs to be altered as follows:
for the initial distribution of folate the terms 3/4 and 1/4 have to be replaced by volumes of cytosol and mitochondria respectively
in the transport reactions between mitochondrion and cytosol the stoichiometry of the mitochondrial reactants has to be set from 3 to 1 and in the first part of the according rate laws the factor mito/3 should simply be replaced with mito.
the stoichiometries of src and dmg have to be changed to cell/mito for mitchondrial and cell/cytosol for cytosolic reactions involving these two species (for the relative volumes used in the article this would be 4 for mitochondrial reactions and 1.33333 for cytosolic ones).
While the concentrations stay the same after these alteration, the reaction fluxes change by a factor of cytosol and mito for cytosolic and mitchondrial reactions, respectively.
Originally created by libAntimony v1.3 (using libSBML 3.4.1)

Compartments: blood (size 1) BTO:0000089; cytosol (size 1) GO:0005829; mitochondrion (size 1) GO:0005739; cell (size 1) GO:0005623

Species
- b_Met [blood]: symbol b_met; fixed; CHEBI:16811; KEGG C01733
- b_Ser [blood]: symbol b_ser; fixed; CHEBI:17822; KEGG C00716
- GAR [cytosol]: initial 10; fixed; CHEBI:18349; KEGG C003838
- NADPH [cytosol]: initial 50; fixed; CHEBI:16474; KEGG C00005
- Betaine [cytosol]: symbol BET; initial 50; fixed; CHEBI:17750; KEGG C00719
- dUMP [cytosol]: symbol DUMP; initial 20; fixed; CHEBI:17622; KEGG C00365
- Folate [cell]: symbol Fol; initial 20.1; fixed; CHEBI:27470; KEGG C00504
- H2O2 [cytosol]: initial 0.01; fixed; CHEBI:16240; KEGG C00027
- CO2 [mitochondrion]: symbol CO; initial 0; fixed; CHEBI:16526; KEGG C00011
- Formaldehyde [cell]: symbol HCHO; initial 500; fixed; CHEBI:16842; KEGG C00067
- c_THF [cytosol]: symbol c_thf; CHEBI:15635; KEGG C00101
- m_THF [mitochondrion]: symbol m_thf; CHEBI:15635; KEGG C00101
- c_5-methyl-THF [cytosol]: symbol c_5mf; initial 4.49653; CHEBI:15641; KEGG C00440
- c_5-10-methylene-THF [cytosol]: symbol c_2cf; initial 0.506278; CHEBI:1989; KEGG C00143
- c_5-10-methenyl-THF [cytosol]: symbol c_1cf; initial 0.278603; PubChem 644350
- c_10-formyl-THF [cytosol]: symbol c_10f; initial 3.40907; CHEBI:15637; KEGG C00234
- c_DHF [cytosol]: symbol c_dhf; initial 0.0385952; CHEBI:15633; KEGG C00415
- m_5-10-methylene-THF [mitochondrion]: symbol m_2cf; initial 1.66611; CHEBI:1989; KEGG C00143
- m_5-10-methenyl-THF [mitochondrion]: symbol m_1cf; initial 1.54929; PubChem 644350
- m_10-formyl-THF [mitochondrion]: symbol m_10f; initial 15.9088; CHEBI:15637; KEGG C00234
- b_Glycine [blood]: symbol b_gly; initial 221.101; CHEBI:15428; KEGG C00037
- b_Glutamate [blood]: symbol b_glu; initial 60.4331; CHEBI:18237; KEGG C00302
- b_Cysteine [blood]: symbol b_cys; initial 185.504; CHEBI:15356; KEGG C00736
- b_GSSG [blood]: symbol b_gsg; initial 0.484329; CHEBI:17858; KEGG C00127
- b_GSH [blood]: symbol b_gsh; initial 12.6996; CHEBI:16856; KEGG C00051
- AICAR [cytosol]: symbol aic; initial 0.94275; CHEBI:18406; KEGG C04677
- c_Glutamate [cytosol]: symbol c_glu; initial 3219.4; CHEBI:18237; KEGG C00302
- c_Cysteine [cytosol]: symbol c_cys; initial 194.967; CHEBI:15356; KEGG C00736
- Glutamyl-Cysteine [cytosol]: symbol glc; initial 9.80842; CHEBI:17515; KEGG C00669
- c_Glycine [cytosol]: symbol c_gly; initial 924.43; CHEBI:15428; KEGG C00037
- c_GSSG [cytosol]: symbol c_gsg; initial 61.302; CHEBI:17858; KEGG C00127
- c_GSH [cytosol]: symbol c_gsh; initial 6590.57; CHEBI:16856; KEGG C00051
- Cystathione [cytosol]: symbol cyt; initial 36.8826; PubChem 834
- Homocysteine [cytosol]: symbol hcy; initial 1.12248; CHEBI:17230; KEGG C05330
- c_Serine [cytosol]: symbol c_ser; initial 562.834; CHEBI:17822; KEGG C00716
- S-adenosylhomocysteine [cytosol]: symbol sah; initial 19.1433; CHEBI:16680; KEGG C00021
- S-adenosylmethionine [cytosol]: symbol sam; initial 81.1685; CHEBI:15414; KEGG C00019
- c_Methionine [cytosol]: symbol met; initial 49.1868; CHEBI:16811; KEGG C01733
- c_formate [cytosol]: symbol c_coo; initial 13.0888; CHEBI:15740; KEGG C00058
- m_Serine [mitochondrion]: symbol m_ser; initial 2114.87; CHEBI:17822; KEGG C00716
- m_Glycine [mitochondrion]: symbol m_gly; initial 2040.43; CHEBI:15428; KEGG C00037
- m_Formate [mitochondrion]: symbol m_coo; initial 55.8201; CHEBI:15740; KEGG C00058
- Sarcosine [cell]: symbol src; initial 9.16246; CHEBI:15611; KEGG C00213
- Dimethylglycine [cell]: symbol dmg; initial 0.707383; CHEBI:17724; KEGG C01026

Reactions
1. b_gsh_decomp: b_GSH [blood] <=> b_Cysteine [blood] + b_Glycine [blood] + b_Glutamate [blood]
   rate = blood * 90 * b_gsh
   GO:0006751
2. b_gsg_decomp: b_GSSG [blood] <=> 2 b_Cysteine [blood] + 2 b_Glycine [blood] + 2 b_Glutamate [blood]
   rate = blood * 67.5 * b_gsg
   GO:0006751
3. b_cys_cystine_conv: b_Cysteine [blood] => (nothing)
   rate = blood * 0.25 * b_cys
   GO:0019456
4. b_cys_loss: b_Cysteine [blood] => (nothing)
   rate = blood * 0.1 * b_cys
   GO:0009093
5. b_glu_loss: b_Glutamate [blood] => (nothing)
   rate = blood * 0.1 * b_glu
   GO:0006538
6. b_gly_loss: b_Glycine [blood] => (nothing)
   rate = blood * 0.1 * b_gly
   GO:0006546
7. b_gsh_loss: b_GSH [blood] => (nothing)
   rate = blood * 0.7 * b_gsh
   GO:0006751
8. b_gsg_loss: b_GSSG [blood] => (nothing)
   rate = blood * 7.5 * b_gsg
   GO:0006751
9. b_cys_import: (nothing) => b_Cysteine [blood]
   rate = blood * V_oCys_b
   GO:0042883
10. b_gly_import: (nothing) => b_Glycine [blood]
   rate = blood * V_oGly_b
   GO:0015816
11. b_glu_import: (nothing) => b_Glutamate [blood]
   rate = blood * V_oGlu_b
   GO:0015813
12. V_c_gshHb: c_GSH [cytosol] <=> b_GSH [blood]
   rate = cytosol * MM(V_gshHb, K_gshHb, c_gsh)
   GO:0034635
13. V_c_gshLb: c_GSH [cytosol] <=> b_GSH [blood]
   rate = cytosol * V_gshLb * c_gsh^h_gshLb / (K_gshLb^h_gshLb + c_gsh^h_gshLb)
   GO:0034635
14. V_c_gsgHb: c_GSSG [cytosol] <=> b_GSSG [blood]
   rate = cytosol * MM(V_gsgHb, K_gsgHb, c_gsg)
   GO:0034635
15. V_c_gsgLb: c_GSSG [cytosol] <=> b_GSSG [blood]
   rate = cytosol * MM(V_gsgLb, K_gsgLb, c_gsg)
   GO:0034635
16. V_b_CYS_c: b_Cysteine [blood] <=> c_Cysteine [cytosol]
   rate = cytosol * MM(V_bcysc, K_bcysc, b_cys)
   GO:0042883
17. V_b_GLU_c: b_Glutamate [blood] <=> c_Glutamate [cytosol]
   rate = cytosol * (MM(V_bglutc, K_bglutc, b_glu) - k_out_glu * c_glu)
   GO:0015813
18. V_b_GLY_c: b_Glycine [blood] <=> c_Glycine [cytosol]
   rate = cytosol * (MM(V_bglyc, K_bglyc, b_gly) - k_out_gly * c_gly)
   GO:0015816
19. V_b_SER_c: b_Ser [blood] <=> c_Serine [cytosol]
   rate = cytosol * (MM(V_bserc, K_bserc, b_ser) - k_out_ser * c_ser)
   GO:0032329
20. V_b_MET_c: b_Met [blood] <=> c_Methionine [cytosol]
   rate = cytosol * (MM(V_bmetc, K_bmetc, b_met) - k_out_met * met)
   GO:0015821
21. VmFTD: m_10-formyl-THF [mitochondrion] <=> m_THF [mitochondrion]
   rate = mito * MM(Vm_mFTD, K_10f_FTD, m_10f)
   KEGG R00941
22. VmSHMT: m_THF [mitochondrion] + m_Serine [mitochondrion] <=> m_Glycine [mitochondrion] + m_5-10-methylene-THF [mitochondrion]
   rate = mito * (MM_twosubst(Vf_mSHMT, K_thf_SHMT, K_ser_SHMT, m_thf, m_ser) - MM_twosubst(Vr_mSHMT, K_gly_SHMT, K_2cf_SHMT, m_gly, m_2cf))
   KEGG R00945
23. VmFTS: m_THF [mitochondrion] + m_Formate [mitochondrion] <=> m_10-formyl-THF [mitochondrion]
   rate = mito * (MM_twosubst(Vf_mFTS, K_thf_mFTS, K_coo_mFTS, m_thf, m_coo) - MM(Vr_mFTS, K_10f_mFTS, m_10f))
   KEGG R00944
24. VmNE: m_THF [mitochondrion] + Formaldehyde [cell] <=> m_5-10-methylene-THF [mitochondrion]
   rate = mito * (k1_mNE * m_thf * HCHO - k2_mNE * m_2cf)
   KEGG R09093
25. V_GDC: m_THF [mitochondrion] + m_Glycine [mitochondrion] <=> m_5-10-methylene-THF [mitochondrion] + CO2 [mitochondrion]
   rate = mito * MM_twosubst(Vm_GDC, K_thf_GDC, K_gly_GDC, m_thf, m_gly)
26. V_SDH: m_THF [mitochondrion] + Sarcosine [cell] <=> m_5-10-methylene-THF [mitochondrion] + m_Glycine [mitochondrion]
   rate = mito * MM_twosubst(Vm_SDH, K_thf_SDH, K_src_SDH, m_thf, src)
27. V_DMGD: m_THF [mitochondrion] + Dimethylglycine [cell] <=> m_5-10-methylene-THF [mitochondrion] + Sarcosine [cell]
   rate = mito * MM_twosubst(Vm_DMGD, K_thf_DMGD, K_dmg_DMGD, m_thf, dmg)
28. VmMTD: m_5-10-methylene-THF [mitochondrion] <=> m_5-10-methenyl-THF [mitochondrion]
   rate = mito * (MM(Vf_mMTD, K_2cf_MTD, m_2cf) - MM(Vr_MTD, K_1cf_MTD, m_1cf))
29. VmMTCH: m_5-10-methenyl-THF [mitochondrion] <=> m_10-formyl-THF [mitochondrion]
   rate = mito * (MM(Vf_mMTCH, K_1cf_MTCH, m_1cf) - MM(Vr_MTCH, K_10f_MTCH, m_10f))
30. VmSERc: 3 m_Serine [mitochondrion] <=> c_Serine [cytosol]
   rate = (MM(V_mser, K_mser, m_ser) * mito / 3 - MM(V_cser, K_cser, c_ser)) * cytosol
31. VmHCOOHc: 3 m_Formate [mitochondrion] <=> c_formate [cytosol]
   rate = k_in_coo * m_coo * mito / 3 - k_out_coo * c_coo * cytosol
32. VmGLYc: 3 m_Glycine [mitochondrion] <=> c_Glycine [cytosol]
   rate = MM(V_mgly, K_mgly, m_gly) * mito * 1 / 3 - MM(V_cgly, K_cgly, c_gly) * cytosol
33. V_MS: c_5-methyl-THF [cytosol] + Homocysteine [cytosol] <=> c_THF [cytosol] + c_Methionine [cytosol]
   modifier: H2O2 [cytosol] (lowers the rate)
   rate = cytosol * MM_twosubst(Vm_MS, K_5mf_MS, K_hcy_MS, c_5mf, hcy) * (ssH2O2 + Ki_MS) / (H2O2 + Ki_MS)
34. V_DHFR: c_DHF [cytosol] + NADPH [cytosol] <=> c_THF [cytosol]
   rate = cytosol * MM_twosubst(Vm_DHFR, K_dhf_DHFR, K_NADPH_DHFR, c_dhf, NADPH)
35. VcFTD: c_10-formyl-THF [cytosol] <=> c_THF [cytosol]
   rate = cytosol * MM(Vm_cFTD, K_10f_FTD, c_10f)
36. V_PGT: c_10-formyl-THF [cytosol] + GAR [cytosol] <=> AICAR [cytosol] + c_THF [cytosol]
   rate = cytosol * MM_twosubst(Vm_PGT, K_10f_PGT, K_GAR_PGT, c_10f, GAR)
37. VcFTS: c_THF [cytosol] + c_formate [cytosol] <=> c_10-formyl-THF [cytosol]
   rate = cytosol * MM_twosubst(Vm_cFTS, K_thf_cFTS, K_coo_cFTS, c_thf, c_coo)
38. VcSHMT: c_Serine [cytosol] + c_THF [cytosol] <=> c_Glycine [cytosol] + c_5-10-methylene-THF [cytosol]
   rate = cytosol * (MM_twosubst(Vf_cSHMT, K_thf_SHMT, K_ser_SHMT, c_thf, c_ser) - MM_twosubst(Vr_cSHMT, K_gly_SHMT, K_2cf_SHMT, c_gly, c_2cf))
39. VcNE: c_THF [cytosol] + Formaldehyde [cell] <=> c_5-10-methylene-THF [cytosol]
   rate = cytosol * (k1_cNE * c_thf * HCHO - k2_cNE * c_2cf)
40. V_TS: dUMP [cytosol] + c_5-10-methylene-THF [cytosol] <=> c_DHF [cytosol]
   rate = cytosol * MM_twosubst(Vm_TS, K_DUMP_TS, K_2cf_TS, DUMP, c_2cf)
   KEGG R02101
41. V_MTHFR: c_5-10-methylene-THF [cytosol] + NADPH [cytosol] <=> c_5-methyl-THF [cytosol]
   modifiers: S-adenosylhomocysteine [cytosol] (raises the rate), S-adenosylmethionine [cytosol] (lowers the rate)
   rate = cytosol * MM_twosubst(Vm_MTHFR, K_2cf_MTHFR, K_NADPH_MTHFR, c_2cf, NADPH) * 72 / (10 + sam - sah)
   KEGG R01220
42. VcMTD: c_5-10-methylene-THF [cytosol] <=> c_5-10-methenyl-THF [cytosol] + NADPH [cytosol]
   rate = cytosol * (MM(Vf_cMTD, K_2cf_MTD, c_2cf) - MM(Vr_cMTD, K_1cf_MTD, c_1cf))
   KEGG R01220
43. VcMTCH: c_5-10-methenyl-THF [cytosol] <=> c_10-formyl-THF [cytosol]
   rate = cytosol * (MM(Vf_cMTCH, K_1cf_MTCH, c_1cf) - MM(Vr_MTCH, K_10f_MTCH, c_10f))
   KEGG R01655
44. V_ART: c_10-formyl-THF [cytosol] + AICAR [cytosol] <=> c_THF [cytosol]
   rate = cytosol * MM_twosubst(Vm_ART, K_10f_ART, K_aic_ART, c_10f, aic)
   KEGG R04560
45. V_BHMT: Homocysteine [cytosol] + Betaine [cytosol] <=> c_Methionine [cytosol] + Dimethylglycine [cell]
   modifiers: H2O2 [cytosol] (lowers the rate), S-adenosylhomocysteine [cytosol] (lowers the rate), S-adenosylmethionine [cytosol] (lowers the rate)
   rate = cytosol * exp((-0.0021) * (sam + sah)) * exp(0.0021 * 102.6) * MM_twosubst(Vm_BHMT, K_hcy_BHMT, K_bet_BHMT, hcy, BET) * (ssH2O2 + Ki_BHMT) / (H2O2 + Ki_BHMT)
   KEGG R02821
46. V_MATI: c_Methionine [cytosol] <=> S-adenosylmethionine [cytosol]
   modifier: c_GSSG [cytosol] (lowers the rate)
   rate = cytosol * Vm_MAT1 * met / (Km_MAT1 + met) * (0.23 + 0.8 * exp((-0.0026) * sam)) * (Ki_MAT1 + 66.71) / (Ki_MAT1 + c_gsg)
   KEGG R00650
47. V_MATIII: c_Methionine [cytosol] <=> S-adenosylmethionine [cytosol]
   modifier: c_GSSG [cytosol] (lowers the rate)
   rate = cytosol * Vm_MAT3 * met^1.21 / (Km_MAT3 + met^1.21) * (1 + 7.2 * sam^2 / (Ka_MAT3^2 + sam^2)) * (Ki_MAT3 + 66.71) / (Ki_MAT3 + c_gsg)
   KEGG R00650
48. V_GNMT: S-adenosylmethionine [cytosol] + c_Glycine [cytosol] <=> S-adenosylhomocysteine [cytosol] + Sarcosine [cell]
   modifier: c_5-methyl-THF [cytosol] (lowers the rate)
   rate = cytosol * MM_twosubst(Vm_GNMT, K_sam_GNMT, K_gly_GNMT, sam, c_gly) * 1 / (1 + sah / Ki_GNMT) * 4.8 / (0.35 + c_5mf)
   KEGG R00367
49. V_DNMT: S-adenosylmethionine [cytosol] <=> S-adenosylhomocysteine [cytosol]
   rate = cytosol * Vm_DNMT * sam / (Km_DNMT * (1 + sah / Ki_DNMT) + sam)
   KEGG R00649
50. V_SAHH: S-adenosylhomocysteine [cytosol] <=> Homocysteine [cytosol]
   rate = cytosol * (MM(Vf_SAHH, K_sah_SAHH, sah) - MM(Vr_SAHH, K_hcy_SAHH, hcy))
   KEGG R00192
51. gluconeogenesis_ser: c_Serine [cytosol] => (nothing)
   rate = cytosol * 1.2 * c_ser
   KEGG R0006565
52. V_CBS: Homocysteine [cytosol] + c_Serine [cytosol] <=> Cystathione [cytosol]
   modifiers: H2O2 [cytosol] (raises the rate), S-adenosylhomocysteine [cytosol] (raises the rate), S-adenosylmethionine [cytosol] (raises the rate)
   rate = cytosol * MM_twosubst(Vm_CBS, K_hcy_CBS, K_ser_CBS, hcy, c_ser) * ((30 / 102.59)^2 + 1) / ((30 / (sam + sah))^2 + 1) * (H2O2 + Ka_CBS) / (ssH2O2 + Ka_CBS)
   KEGG R01289
53. V_CTGL: Cystathione [cytosol] <=> c_Cysteine [cytosol]
   rate = cytosol * MM(Vm_CTGL, K_cyt_CTGL, cyt)
   KEGG R00894
54. V_GCS: c_Cysteine [cytosol] + c_Glutamate [cytosol] <=> Glutamyl-Cysteine [cytosol]
   modifiers: H2O2 [cytosol] (raises the rate), c_GSH [cytosol] (lowers the rate)
   rate = cytosol * Vm_GCS * (c_cys * c_glu - glc / Ke_GCS) / (K_cys_GCS * K_glu_GCS + c_glu * K_cys_GCS + c_cys * (K_glu_GCS * (1 + c_gsh / Ki_GCS) + c_glu) + glc / Kp_GCS + c_gsh / Ki_GCS) * (H2O2 + Ka_GCS) / (ssH2O2 + Ka_GCS)
   KEGG R00894
55. cys_usage: c_Cysteine [cytosol] => (nothing)
   rate = cytosol * 0.35 * c_cys^2 / 200
   GO:0009093
56. c_glu_usage: c_Glutamate [cytosol] => (nothing)
   rate = cytosol * 0.07 * c_glu
   GO:0006538
57. V_GS: Glutamyl-Cysteine [cytosol] + c_Glycine [cytosol] <=> c_GSH [cytosol]
   rate = cytosol * Vm_GS * (c_gly * glc - c_gsh / Ke_GS) / (K_gly_GS * K_glc_GS + glc * K_gly_GS + c_gly * (K_glc_GS + glc) + c_gsh / Kp_GS)
   KEGG R00497
58. V_GPX: 2 c_GSH [cytosol] + H2O2 [cytosol] <=> c_GSSG [cytosol]
   rate = cytosol * Vm_GPX * (c_gsh / (K_gsh_GPX + c_gsh))^2 * H2O2 / (K_H2O2_GPX + H2O2)
   KEGG R00274
59. V_GR: c_GSSG [cytosol] + NADPH [cytosol] <=> 2 c_GSH [cytosol]
   rate = cytosol * MM_twosubst(Vm_GR, K_gsg_GR, K_NADPH_GR, c_gsg, NADPH)
   KEGG R00115
60. c_gsh_degr: c_GSH [cytosol] => (nothing)
   rate = cytosol * 0.002 * c_gsh
   GO:0006751
61. c_gsg_degr: c_GSSG [cytosol] => (nothing)
   rate = cytosol * 0.1 * c_gsg
   GO:0006751

Rules and equations
- b_met = aa_input * b_met_basal
- b_ser = aa_input * b_ser_basal
- tot_cfol = c_5mf + c_2cf + c_1cf + c_10f + c_dhf + c_thf
- tot_mfol = m_thf + m_2cf + m_1cf + m_10f
- V_oCys_b = aa_input * V_oCys_b_basal
- V_oGly_b = aa_input * V_oGly_b_basal
- V_oGlu_b = aa_input * V_oGlu_b_basal
- daytime = time - 24 * floor(time / 24)
- aa_input = {breakfast if 7 <= daytime and daytime <= 10; lunch if 12 <= daytime and daytime <= 15; dinner if 18 <= daytime and daytime <= 21; otherwise fasting}

Functions
- MM(Vmax, Km, S) = Vmax * S / (Km + S)
- MM_twosubst(Vmax, Km1, Km2, S1, S2) = Vmax * S1 * S2 / ((Km1 + S1) * (Km2 + S2))

Parameters
V_gshHb = 150 uM/h; K_gshHb = 150 uM; V_gshLb = 1100 uM/h; h_gshLb = 3; K_gshLb = 3000 uM; V_gsgHb = 40 uM/h; K_gsgHb = 1250 uM; V_gsgLb = 4025 uM/h; K_gsgLb = 7100 uM; V_bcysc = 14950 uM/h; K_bcysc = 2100 uM; V_bglutc = 28000 uM/h
K_bglutc = 300 uM; k_out_glu = 1 1/h; V_bglyc = 4600 uM/h; K_bglyc = 150 uM; k_out_gly = 1 1/h; V_bserc = 2700 uM/h; K_bserc = 150 uM; k_out_ser = 1 1/h; V_bmetc = 913.4 uM/h; K_bmetc = 150 uM; k_out_met = 1 1/h; Vm_mFTD = 1050 uM/h
K_10f_FTD = 20 uM; Vf_mSHMT = 11440 uM/h; K_thf_SHMT = 50 uM; K_ser_SHMT = 600 uM; Vr_mSHMT = 3e+07 uM/h; K_gly_SHMT = 10000 uM; K_2cf_SHMT = 3200 uM; Vf_mFTS = 2000 uM/h; K_thf_mFTS = 3 uM; K_coo_mFTS = 43 uM; Vr_mFTS = 6300 uM/h; K_10f_mFTS = 22 uM
k1_mNE = 0.03 1/(uM*h); k2_mNE = 20 1/h; Vm_GDC = 15000 uM/h; K_thf_GDC = 50 uM; K_gly_GDC = 3400 uM; Vm_SDH = 15000 uM/h; K_thf_SDH = 50 uM; K_src_SDH = 320 uM; Vm_DMGD = 15000 uM/h; K_thf_DMGD = 50 uM; K_dmg_DMGD = 50 uM; Vf_mMTD = 180000 uM/h
K_2cf_MTD = 2 uM; Vr_MTD = 594000 uM/h; K_1cf_MTD = 10 uM; Vf_mMTCH = 790000 uM/h; K_1cf_MTCH = 250 uM; Vr_MTCH = 20000 uM/h; K_10f_MTCH = 100 uM; V_mser = 10000 uM/h; K_mser = 5700 uM; V_cser = 10000 uM/h; K_cser = 5700 uM; k_in_coo = 100 1/h
k_out_coo = 100 1/h; V_mgly = 10000 uM/h; K_mgly = 5700 uM; V_cgly = 10000 uM/h; K_cgly = 5700 uM; Vm_MS = 500 uM/h; K_5mf_MS = 25 uM; K_hcy_MS = 1 uM; ssH2O2 = 0.01 uM; Ki_MS = 0.01 uM; Vm_DHFR = 2000 uM/h; K_dhf_DHFR = 0.5 uM
K_NADPH_DHFR = 4 uM; Vm_cFTD = 500 uM/h; Vm_PGT = 24300 uM/h; K_10f_PGT = 4.9 uM; K_GAR_PGT = 520 uM; Vm_cFTS = 3900 uM/h; K_thf_cFTS = 3 uM; K_coo_cFTS = 43 uM; Vf_cSHMT = 5200 uM/h; Vr_cSHMT = 1.5e+07 uM/h; k1_cNE = 0.03 1/(uM*h); k2_cNE = 22 1/h
Vm_TS = 5000 uM/h; K_DUMP_TS = 6.3 uM; K_2cf_TS = 14 uM; Vm_MTHFR = 5300 uM/h; K_2cf_MTHFR = 50 uM; K_NADPH_MTHFR = 16 uM; Vf_cMTD = 80000 uM/h; Vr_cMTD = 600000 uM/h; Vf_cMTCH = 500000 uM/h; Vm_ART = 55000 uM/h; K_10f_ART = 5.9 uM; K_aic_ART = 100 uM
Vm_BHMT = 2160 uM/h; K_hcy_BHMT = 12 uM; K_bet_BHMT = 100 uM; Ki_BHMT = 0.01 uM; Vm_MAT1 = 260 uM/h; Km_MAT1 = 41 uM; Ki_MAT1 = 2140 uM; Vm_MAT3 = 220 uM/h; Km_MAT3 = 300 uM; Ka_MAT3 = 360 uM; Ki_MAT3 = 4030 uM; Vm_GNMT = 260 uM/h
K_sam_GNMT = 63 uM; K_gly_GNMT = 130 uM; Ki_GNMT = 18 uM; Vm_DNMT = 180 uM/h; Km_DNMT = 1.4 uM; Ki_DNMT = 1.4 uM; Vf_SAHH = 320 uM/h; K_sah_SAHH = 6.5 uM; Vr_SAHH = 4530 uM/h; K_hcy_SAHH = 150 uM; Vm_CBS = 420000 uM/h; K_hcy_CBS = 1000 uM
K_ser_CBS = 2000 uM; Ka_CBS = 0.035 uM; Vm_CTGL = 1500 uM/h; K_cyt_CTGL = 500 uM; Vm_GCS = 3600 uM/h; Ke_GCS = 5597 1/uM; K_cys_GCS = 100 uM; K_glu_GCS = 1900 uM; Ki_GCS = 8200 uM; Kp_GCS = 300 1/uM; Ka_GCS = 0.01 uM; Vm_GS = 5400 uM/h
Ke_GS = 5600 1/uM; K_gly_GS = 300 uM; K_glc_GS = 22 uM; Kp_GS = 30 1/uM; Vm_GPX = 4500 uM/h; K_gsh_GPX = 1330 uM; K_H2O2_GPX = 0.09 uM; Vm_GR = 892.5 uM/h; K_gsg_GR = 107 uM; K_NADPH_GR = 10.4 uM; dinner = 3.25; lunch = 1.75
breakfast = 1.75; fasting = 0.25; b_met_basal = 30 uM; b_ser_basal = 150 uM; V_oGly_b_basal = 630 uM/h; V_oGlu_b_basal = 273 uM/h; V_oCys_b_basal = 70 uM/h; k_out_cys = 1 1/h

Initial assignments
- c_thf = Fol / (2 * 3 / 4) - (c_5mf + c_2cf + c_1cf + c_10f + c_dhf)
- m_thf = Fol / (2 * 1 / 4) - (m_2cf + m_1cf + m_10f)